MNXR207148: reaction in the MetaNetX namespace

Reaction: glycochenodeoxycholate (MNXM1560588) [side 1] + Lepidimoide (MNXM1581345) [side 1] = glycochenodeoxycholate (MNXM1560588) [side 2] + Lepidimoide (MNXM1581345) [side 2]
Mass and charge balanced. Transport between compartments.

The same reaction in each source database:
- VMH r1027: glycochenodeoxycholate [extracellular] + Lepidimoide [extracellular] => glycochenodeoxycholate [cytosol] + Lepidimoide [cytosol]
